ULK complex
Signalling relations curated in SPIKE. Organism: Homo sapiens.

- Complex with members: ULK2, ATG13, ULK1, RB1CC1, ATG101
- Downstream: ULK complex activates (+) Class III PI3K by indirect, acting on PIK3C3 [Chan 2007, PMID 17595159]
- Downstream: ULK complex activates (+) hVps34 Complex I by indirect, acting on PIK3C3 [Chan 2007, PMID 17595159]
- Interacts with: Isolation Membrane [PMID 18443221, 19211835, 19258318, 19597335, 20639694]